MNXR206472: reaction in the MetaNetX namespace

Reaction: pitavastatin (MNXM160293) [side 1] = pitavastatin (MNXM160293) [side 2]
Mass and charge balanced. Transport between compartments.
Compounds:
- pitavastatin (MNXM160293; chebi:32020), C25H24FNO4, charge 0, SMILES O=C(O)C[C@H](O)C[C@H](O)/C=C/C1=C(C2=CC=C(F)C=C2)C2=CC=CC=C2N=C1C1CC1

The same reaction in each source database:
- VMH PTVSTitr: pitavastatin [cytosol] => pitavastatin [endoplasmic reticulum]
- VMH PTVSTte: pitavastatin [cytosol] => pitavastatin [extracellular]
- VMH PTVSTtep: pitavastatin [cytosol] => pitavastatin [extracellular]
- VMH PTVSTtepp: pitavastatin [cytosol] => pitavastatin [periplasm]
- VMH PTVSTtex: pitavastatin [extracellular] => pitavastatin [periplasm]
